# Podolactone B
KEGG compound C09172

[Properties]
Formula: C19H22O9
Exact mass: 394.1264
Mol weight: 394.37

[Classification]
Phytochemical compounds > Terpenoids > Diterpenoids (C20) > Others

[Cross-references]
CAS: 26804-82-0
PubChem: 11364
KNApSAcK: C00000264
NIKKAJI: J148.695K
